Organism: Homo sapiens

Receptors in cell-cell communication lists:
ROBO2 (Roundabout homolog 2): listed by Baccin 2019 (via LIANA), CellTalkDB, Cellinker (via LIANA), EMBRACE (via LIANA), LIANA consensus, LRdb, NicheNet v2, OmniPath ligrecextra, Ramilowski 2015, iTALK; literature supported; PMID 26198319, 32196115, 16169070, 16713569

Ligand: OLFM2
Protein name: Noelin-2